Type: natural product

Targets:
- EP300 lysine acetyltransferase [EP300] (inhibitor, inhibition; pIC50 5.2; human; PMID 15155757)
- lysine acetyltransferase 2B [KAT2B] (inhibitor, inhibition; pIC50 5.3; human; PMID 15155757)

Ligand: garcinol